Pathway figure: EREG/EGFR Pathway in Tumor Progression
Paper: The Role of EREG/EGFR Pathway in Tumor Progression. Wan-Li Cheng, et al. Int J Mol Sci. 2021 Dec;22(23):12828. PMC8657471, F3
Possible Homo sapiens genes, matched automatically to the figure's text: AREG, EREG, EGFR, EGF, HGF
Possible Mus musculus genes, matched automatically to the figure's text: Areg, Ereg, Egfr, ras, Pik3ca, Egf, Hgf

Caption: The alternative pathways and mechanisms bypass targeting EREG-mediated EGFR signal activation in colorectal cancer cells. (A) The expression of AREG and EREG are coordinately regulated by an autocrine loop through EGFR downstream signaling activation, which plays an important role in tumor growth and survival. The EGFR ligand binds to the EGFR and causes downstream signaling pathways that are essential for cell growth and proliferation. Cetuximab or panitumumab prevents the ligand from binding to EGFR, thereby blocking EGFR signaling. (B) Low AREG and EREG gene expression levels are associated with resistance to anti-EGFR therapy. The low expression levels of AREG and EREG indicate that tumor progression is less dependent on EGFR activation; therefore, the cancer cells are particularly prone to less response to EGFR inhibitor treatment. (C) Aberrant genetic alterations, including RAS, BRAF, PIK3CA, EGFR S492R mutations, PTEN loss, and STAT3 phosphorylation in the EGFR signaling pathways induce resistance to anti-EGFR therapy. These constitutively activate the downstream signal cascade of EGFR leading to resistance to anti-EGFR therapy, regardless of EGFR blockade. (D) Aberrant activation of the alternative pathways can induce resistance to anti-EGFR therapy. EGFR downstream effectors can be activated by activating compensatory membrane growth factor receptors, including IGF-1R, MET, HER2 and VEGFR. The stimulation of the corresponding growth factors causes the intracellular signaling pathway to bypass EGFR and induce tumor cell growth and proliferation, leading to resistance to anti-EGFR therapy.
